Text mining of the figure suggests these Homo sapiens genes: SLC9A3, MAPK3, TLR4, MAPK1, MAP2K2, MYD88, IRF6, MAP2K1

Caption: Model for inhibition of HCO3− absorption by basolateral LPS in the MTAL. Basolateral LPS decreases HCO3− absorption by inhibiting Na+/H+ exchanger 3 NHE3 through activation of the MEK/ERK signaling pathway. The LPS-induced ERK activation is mediated through TLR4 and the adaptor molecule MyD88. Arrows do not necessarily imply direct relationships; regulatory steps may involve additional signaling components.
Paper: Basolateral LPS inhibits NHE3 and HCO3− absorption through TLR4/MyD88-dependent ERK activation in medullary thick ascending limb. Bruns A. Watts, et al. Am J Physiol Cell Physiol. 2011 Dec;301(6):C1296-C1306. PMC3233797, Fig. 8
Pathway figure: Model for inhibition of HCO3− absorption by basolateral LPS in the MTAL
